Pathway figure: Relationship of bm2 to the lignin biosynthetic pathway
Paper: The maize brown midrib2 (bm2) gene encodes a methylenetetrahydrofolate reductase that contributes to lignin accumulation. Ho Man Tang, et al. Plant J. 2014 Feb;77(3):380-392. PMC4282534, F5
Automatic matches of the figure's words to Homo sapiens gene names (unchecked): MTHFR, MTR, COMT, CAD

Caption: Relationship of bm2 to the lignin biosynthetic pathway. Modified biosynthetic pathway of monolignols (; ). The MTHFR (BM2) enzyme catalyzes the conversion of 5,10-methylenetetrahydrofolate to 5-methyltetrahydrofolate, which serves as a methyl donor to convert homocysteine to methionine. SAMS catalyzes the conversion of methionine to SAM, which is a methyl donor for CCoAOMT and COMT. The number of genes in families with at least one gene differentially expressed between bm2 mutants and wild-type siblings is indicated by the number of rectangles. The number of significantly up- and down-regulated genes in bm2 mutants relative to wild-type siblings are shown in blue and red, respectively. PAL, phenylalanine ammonia lyase; HCT, hydroxycinnamoyl CoA:shikimate hydroxycinnamoyl transferase; C4H, cinnamate 4-hydroxylase; 4CL, 4-coumarate:CoA ligase; C3H, p-coumarate 3-hydroxylase; CAD, cinnamyl alcohol dehydrogenase; CCR, cinnamoyl CoA reductase; CCoAOMT, caffeoyl CoA 3-O-methyltransferase; COMT, caffeic acid 3-O-methyltransferase; F5H, ferulate 5-hydroxylase; MTHFR, methylenetetrahydrofolate reductase; 5,10-methylene THF, 5,10-methylenetetrahydrofolate; 5-methyl THF, 5-methyltetrahydrofolate; THF, tetrahydrofolate; MTR, 5-methyltetrahydrofolate homocysteine methyltransferase; SAMS, S-adenosylmethionine synthetase; SAM, S-adenosyl-l-methionine.
